gibberellin biosynthesis III (early C-13 hydroxylation)

Organisms with evidence: Vitis vinifera, Populus trichocarpa, Zea mays, Arabidopsis thaliana, Cucurbita maxima, Oryza sativa, Pisum sativum, Triticum aestivum
Source: PlantCyc 17.0

Identifier: PWY-5035
Pathway class: Gibberellin biosynthesis
Part of: superpathway of gibberellin biosynthesis
Linked pathways: gibberellin A12 -> gibberellin A₁₂ biosynthesis
Expected taxonomic range: Viridiplantae
References: PMID 16666468, 11941469, 5638147, 12475622

Summary:
General Information: At the time of this review, 136 fully characterized gibberellins (starting with GA1 [PMID 5638147]) have been identified in more than a hundred vascular plant species, seven bacteria and seven fungi [PMID 11986764]. Of these gibberellins only a few have biological activity. Many of the GAs identified early in the history of the discovery of these hormones are the ones which possess the highest biological activity. These include GA1, GA3, GA4, GA5, GA6 and GA7. GA1 is the most active GA for stem elongation in Zea mays and Pisum sativum, while GA4 is the most active GA in Cucurbitaceae and in Arabidopsis thaliana. GA3 (gibberellic acid), on the other hand, has been identified in more than 40 plants and is the major GA in the fungus Gibberella fujikuroi. GA3 is used commercially to promote seed germination, stem elongation and fruit growth. In Lolium, GA5 and GA6 have been shown to enhance flowering, whilst GA1 and GA4 enhanced stem elongation [PMID 12475622]. Gibberellins are diterpenes which, in higher plants, are synthesized in the plastids from glyceraldehyde-3-phosphate and pyruvate via the isopentenyl diphosphate (IPP). They all have either 19 or 20 carbon units grouped into either four or five ring systems (see C20 skeleton and C19 skeleton, respectively). The fifth ring is a lactone ring. GAs containing a tetracyclic ent-gibberellane structure (C20 skeleton) are called C20-GAs, whereas GAs containing a pentacyclic 20-nor-ent-gibberellane structure (C19 skeleton) are called C19-GAs. C20-GAs do not usually have biological activity but can be metabolized to active C19-GAs (note that not all C19-GAs are bioactive). Gibberellins are believed to be synthesized in young tissues of the shoot and also the developing seed. It is uncertain whether young root tissues also produce gibberellins. There is also some evidence that leaves may be the source of some biosynthesis.Active gibberellins show many physiological effects, each depending on the type of gibberellin present as well as the species of plant. Some of the physiological processes stimulated by gibberellins are: i) stimulation of stem elongation by stimulating cell division and elongation, ii) stimulation of bolting/flowering in response to long days, iii) interruption of seed dormancy in plants requiring stratification or light to induce germination, iv) stimulation of enzyme production (α-amylases) in germinating cereal grains for mobilization of seed reserves, v) induction of maleness in dioecious flowers (sex expression), vi) parthenocarpic (seedless) fruit development, and vii) delay of senescence in leaves and citrus fruits. Certain commercial chemicals which are used to stunt growth do so in part because they block the synthesis of gibberellins. Some of these chemicals are phosphon D, amo-1618, cycocel, ancymidol and paclobutrazol (more inhibitors of GA biosynthesis can be found in ). During active growth, the plant will maintain gibberellin homeostasis by metabolizing most gibberellins by rapid hydroxylation to inactive conjugates. Active gibberellin A3 is degraded much slower which helps to explain the symptoms observed in the disease bakanae caused by the rice pathogen Gibberella fujikuroi. This pathogen produces large amounts of GA3 which it secretes. Inactive conjugates might be stored or translocated via the phloem and xylem before their release (activation) at the proper time and in the proper tissue. This Pathway: GA12, the first true gibberellin is synthesized in plastids (see gibberellin A₁₂ biosynthesis). It is then further oxidized in the cytosol to a wide range of gibberellins. Depending on the sequence of hydroxylation at the 3β- and 13-positions, parallel pathways branch from GA12 to the C19-GAs, the number and prevalence of these branch pathways varying from species to species. The presence of the early 13-hydroxylation branch pathway, a pathway originating from GA12 via GA53 and leading to the hydroxylated C19 GA1 has been demonstrated in many species including maize, rice, pea and Arabidopsis thaliana [PMID 10557253, 11117879, 9154988, 7630935]. Enzymes: The reactions of this pathway are catalyzed by 2-oxoglutarate-dependent dioxygenases. The first step of this pathway is performed by a gibberellin 13-hydroxylase which to date has not been identified in any of the plant species studied. This elusive enzyme allows for the conversion of GA12 to GA53. The following enzyme of this pathway, gibberellin 20-oxidase, catalyzes the removal of C-20, thereby forming the C19-skeleton in GA20. This enzyme performs the sequential oxidation of C-20 to the alcohol and aldehyde, followed by the removal of the C atom through formation of the 4, 10-lactone ring. The alcohol intermediate (GA44) must be in its open lactone form (free alcohol) to be catalyzed by the enzyme. It is however extracted from plants in its closed δ-lactone form (GIBBERELLIN-44) which is no longer oxidized by GA20-oxidases. Although it is not certain whether this form occurs naturally in planta or is an artifact of the extraction procedure, it is interesting to note that spinach cell-free extracts contain an enzyme able to catalyze the conversion of the δ-lactone form to its free alcohol form. Additional oxidation reactions leading to the formation of growth-active GAs such as GA1 are performed by gibberellin 3-oxidases which, depending on the species, are varyingly regiospecific.

Reactions in order:
1. gibberellin A12 + a reduced [NADPH-hemoprotein reductase] + dioxygen => gibberellin A53 + an oxidized [NADPH-hemoprotein reductase] + H2O (EC 1.14.14; RXN1F-143)
   enzyme: gibberellin C13 oxidase [Oryza sativa], encoded by CYP714B1; evidence: PMID 23319637, 16160850. Note: CYP714B1 is a member of the cytochrome P450 family of enzymes that catalyzes the formation of GA53 (gibberellin A53) from gibberellin A12 in the first committed step of the early C13 hydroxylation gibberellin biosynthesis pathway. When this recombinant His-tagged protein is tested against several other potential gibberellins and gibberellin precursors, including ent-kaurenoic acid, gibberellin A9, and gibberellin A4, using the same yeast microsomal fraction assay CYP714B1 shows no activity. A closely related enzyme, CYP714B2, catalyzes the same reaction in rice and a cyp714b1 cyb714b2 double mutant has reduced levels of several GA compounds found downstream of GA12 in the early C13 hydroxylation gibberellin biosynthesis pathway, including gibberellin A53 and the bioactive gibberellin A1. It also has increased levels of the compounds produced in an alternative non-C13 hydroxylation pathway, including gibberellin A9 and gibberellin A4. However, some 13-hydroxylated GAs can be detected in this double mutant, suggesting that additional enzymes might also catalyze gibberellin C13 oxidation in rice. This is further supported by the observation of soluble gibberellin 13-oxidase activity in other plant species [PMID 16664991] while CYP714B1 is expected to be a membrane-bound protein. In addition, there is some evidence of multifunctional GA-metabolizing enzymes that have weak C13-oxidase activity, such as TaGA3ox2 in wheat. CYP714B1 transcript levels increase following treatment with the bioactive GAs gibberellin A4 and gibberellin A3.
   enzyme: gibberellin C13 oxidase [Oryza sativa], encoded by CYP714B2; evidence: PMID 23319637, 16160850. Note: CYP714B2 is a member of the cytochrome P450 family of enzymes that catalyzes the formation of GA53 (gibberellin A53) from gibberellin A12 in the first committed step of the early C13 hydroxylation gibberellin biosynthesis pathway. When this recombinant His-tagged protein is tested against several other potential gibberellins and gibberellin precursors, including ent-kaurenoic acid, gibberellin A9, and gibberellin A4, using the same sf9 microsomal fraction assay, CYP714B2 shows no activity. A closely related enzyme, CYP714B1, catalyzes the same reaction in rice and a cyp714b1 cyb714b2 double mutant has reduced levels of several GA compounds found downstream of GA12 in the early C13 hydroxylation gibberellin biosynthesis pathway, including gibberellin A53 and the bioactive gibberellin A1. It also has increased levels of the compounds produced in an alternative non-C13 hydroxylation pathway, including gibberellin A9 and gibberellin A4. However, some 13-hydroxylated GAs can be detected in this double mutant, suggesting that additional enzymes might also catalyze gibberellin C13 oxidation in rice. This is further supported by the observation of soluble gibberellin 13-oxidase activity in other plant species [PMID 16664991] while CYP714B2 is expected to be a membrane-bound protein. In addition, there is some evidence of multifunctional GA-metabolizing enzymes that have weak C13-oxidase activity, such as TaGA3ox2 in wheat. CYP714B2 transcript levels increase following treatment with the bioactive GAs gibberellin A4 and gibberellin A3. The full-length sequence of this protein has not yet been deposited at UniProt, but, it can be found at the RAPDB website. CYP714B2 is predicted to have 532 amino acids.
2. gibberellin A53 + 2-oxoglutarate + dioxygen => gibberellin44 (open lactone form) + CO2 + succinate (EC 1.14.11; RXN1F-167)
   enzyme: gibberellin 20-oxidase [Arabidopsis thaliana], encoded by GA20ox2 (AT5G51810); evidence: PMID 7630935. Note: The isoform GA20OX2 of Arabidopsis thaliana gibberellin 20-oxidase (GA 20-oxidase) was expressed in E. coli. The bacterial cell lysate containing the recombinant GA 20-oxidase converts GA12 mostly into GA9 with only minute amounts of GA15, GA24 and GA25. Additionally, GA20X2 was able to use GA53 as substrate albeit with lesser efficiency. Nonetheless when GA53 was used as substrate, only GA44 was detected as a product of the reaction. This is in contrast to the activity of Pisum sativum gibberellin 20-oxidase, which could convert GA53 into several gibberellins of the early 13-hydroxylation branch of the gibberellin biosynthesis pathway. At the time of this review, this enzyme has not been further characterized.
   enzyme: gibberellin 20-oxidase [Cucurbita maxima], encoded by GA20ox2; evidence: PMID 16126862. Note: The gibberellin 20-oxidase encoded by the Cucurbita maxima GA20OX2 gene (isolated from a cDNA library derived from root tips treated with the gibberellin biosynthesis inhibitor LAB150978) was expressed in E. coli The bacterial cell lysate containing the recombinant multifunctional GA 20-oxidase efficiently catalyzed the successive steps of conversion of GA12 to GA9 via GA24, as well as GA14 to GA4, and GA53 to GA20 via GA44.
   enzyme: gibberellin 20-oxidase [Arabidopsis thaliana], encoded by GA20ox1 (AT4G25420); evidence: PMID 7630935, 2236013. Note: The isoform GA20OX1 of Arabidopsis thaliana gibberellin 20-oxidase (GA 20-oxidase) was expressed in E. coli. The bacterial cell lysate containing the recombinant GA 20-oxidase could convert GA12 mostly into GA15 and GA9 although GA24, as well as trace amounts of GA25. Additionally, GA20X1 was able to use GA53 as substrate albeit with lesser efficiency. Nonetheless when GA53 was used as substrate, only GA44 was detected as a product of the reaction. This is in contrast to the activity of Pisum sativum gibberellin 20-oxidase, which could convert GA53 into several gibberellins of the early 13-hydroxylation branch of the gibberellin biosynthesis pathway. At the time of this review, this enzyme has not been further characterized.
   enzyme: gibberellin 20-oxidase [Arabidopsis thaliana], encoded by GA20ox3 (AT5G07200); evidence: PMID 7630935. Note: The isoform GA20OX3 of Arabidopsis thaliana gibberellin 20-oxidase (GA 20-oxidase) was expressed in E. coli. The bacterial cell lysate containing the recombinant GA 20-oxidase efficiently converts GA12 mostly into GA9 (95%) as well as small amounts of GA25 (5%). Unlike the two Arabidopsis GA 20-oxidase GA20OX1 and GA20OX2, no traces of GA15 GA24 were detected. Additionally, of the three Arabidopsis GA20X mentioned here, GA20OX3 was the only one that could convert GA53 relatively efficiently. The conversion of GA53 led to the production of GA44 as well as small amounts of GA19 and GA20. At the time of this review, this enzyme has not been further characterized.
   enzyme: gibberellin 20-oxidase [Oryza sativa], encoded by SD1; evidence: PMID 11961544. Note: The Oryza sativa SD1 gene encodes for a gibberellin (GA) 20-oxidase (OsGA20ox-2), which catalyzes the successive oxidation of GA53 to GA20 via GA44 and GA19. Rice sd1 seedlings deficient in OsGA20ox-2 were shown to be depleted of the GA20 intermediate while accumulating GA53.
   enzyme: gibberellin 20-oxidase [Triticum aestivum], encoded by GA20ox1D; evidence: PMID 16160850. Note: The Triticum aestivum (wheat) GA20ox1 gene encodes for a gibberellin (GA) 20-oxidase (TaGA20OX1). Cell lysates of E.coli expressing GA20ox1 could catalyze the 20-oxidation of primarily GA12 and GA53. However, more detailed investigation of the enzyme's activity showed it could used GA15, GA44, GA24 and GA19 as substrates, albeit with a much reduced efficiency. The enzyme was purified and shown to have Km and Vmax values of 0.07 μM and 13.8 nmol.min^-1.ml^-1 (GA12), 0.06 μM and 8.7 nmol.min^-1.ml^-1 (GA53), 0.37 μM and 11.4 nmol.min^-1.ml^-1 (GA15), 3.99 μM and 80 nmol.min^-1.ml^-1 (GA44), 0.82 μM and 87.7 nmol.min^-1.ml^-1 (GA24) and 8.64 μM and 69 nmol.min^-1.ml^-1 (GA19). Two more isoforms of this enzyme encoded by G-9058 and G-9059 have been said to have the same activity.
   enzyme: gibberellin 20-oxidase [Pisum sativum], encoded by GA20ox; evidence: PMID 9154988. Note: An isoform of Pisum sativum GA 20-oxidase was expressed in E. coli. The bacterial cell lysate containing the recombinant GA 20-oxidase could convert GA12 into GA15, GA24 and GA9, as well as GA53 into GA44, GA19 and GA20. Interestingly PsGA 20-oxidase was able to convert both GA12 and GA53 very efficiently in contrast to Arabidopsis and pumpkin GA 20-oxidases which preferentially convert GA12. The high activity of GA 20-oxidases with GA53 may be related to the fact that, contrary to Arabidopsis, pea produces mainly 13-hydroxylated GAs, indicating that early 13-hydroxylation is the predominant pathway (although this is not necessarily true in all tissue types). At the time of this review, this enzyme has not been further characterized.
   enzyme: gibberellin 20-oxidase [Cucurbita maxima], encoded by GA20ox; evidence: PMID 8078921, 7765793. Note: The gibberellin 20-oxidase encoded by the Cucurbita maxima GA20OX gene (isolated from a cDNA library of developing cotyledons) was expressed in E. coli. The bacterial cell lysate containing the recombinant GA 20-oxidase efficiently converts GA12 into GA15, GA24, and GA25, as well as GA53 into GA44, GA19 and GA17. The conversion of GA12 and GA53 led to a poor production of GA9 and GA20, respectively. This enzyme was purified to homogeneity and shown to require Fe2+, 2-oxoglutarate, and to have an absolute requirement for ascorbate, known to be involved in the reduction of FeOIII. Pumpkin GA 20-oxidase belongs to a class of plant dioxygenases.
3. gibberellin44 (open lactone form) + 2-oxoglutarate + dioxygen => H2O + gibberellin A19 + succinate + CO2 (EC 1.14.11.12; RXN1F-168)
   enzyme: gibberellin 20-oxidase [Cucurbita maxima], encoded by GA20ox2; evidence: PMID 16126862. Note: The gibberellin 20-oxidase encoded by the Cucurbita maxima GA20OX2 gene (isolated from a cDNA library derived from root tips treated with the gibberellin biosynthesis inhibitor LAB150978) was expressed in E. coli The bacterial cell lysate containing the recombinant multifunctional GA 20-oxidase efficiently catalyzed the successive steps of conversion of GA12 to GA9 via GA24, as well as GA14 to GA4, and GA53 to GA20 via GA44.
   enzyme: gibberellin 20-oxidase [Arabidopsis thaliana], encoded by GA20ox1 (AT4G25420); evidence: PMID 7630935, 2236013. Note: The isoform GA20OX1 of Arabidopsis thaliana gibberellin 20-oxidase (GA 20-oxidase) was expressed in E. coli. The bacterial cell lysate containing the recombinant GA 20-oxidase could convert GA12 mostly into GA15 and GA9 although GA24, as well as trace amounts of GA25. Additionally, GA20X1 was able to use GA53 as substrate albeit with lesser efficiency. Nonetheless when GA53 was used as substrate, only GA44 was detected as a product of the reaction. This is in contrast to the activity of Pisum sativum gibberellin 20-oxidase, which could convert GA53 into several gibberellins of the early 13-hydroxylation branch of the gibberellin biosynthesis pathway. At the time of this review, this enzyme has not been further characterized.
   enzyme: gibberellin 20-oxidase [Arabidopsis thaliana], encoded by GA20ox3 (AT5G07200); evidence: PMID 7630935. Note: The isoform GA20OX3 of Arabidopsis thaliana gibberellin 20-oxidase (GA 20-oxidase) was expressed in E. coli. The bacterial cell lysate containing the recombinant GA 20-oxidase efficiently converts GA12 mostly into GA9 (95%) as well as small amounts of GA25 (5%). Unlike the two Arabidopsis GA 20-oxidase GA20OX1 and GA20OX2, no traces of GA15 GA24 were detected. Additionally, of the three Arabidopsis GA20X mentioned here, GA20OX3 was the only one that could convert GA53 relatively efficiently. The conversion of GA53 led to the production of GA44 as well as small amounts of GA19 and GA20. At the time of this review, this enzyme has not been further characterized.
   enzyme: gibberellin 20-oxidase [Oryza sativa], encoded by SD1; evidence: PMID 11961544. Note: The Oryza sativa SD1 gene encodes for a gibberellin (GA) 20-oxidase (OsGA20ox-2), which catalyzes the successive oxidation of GA53 to GA20 via GA44 and GA19. Rice sd1 seedlings deficient in OsGA20ox-2 were shown to be depleted of the GA20 intermediate while accumulating GA53.
   enzyme: gibberellin 20-oxidase [Triticum aestivum], encoded by GA20ox1D; evidence: PMID 16160850. Note: The Triticum aestivum (wheat) GA20ox1 gene encodes for a gibberellin (GA) 20-oxidase (TaGA20OX1). Cell lysates of E.coli expressing GA20ox1 could catalyze the 20-oxidation of primarily GA12 and GA53. However, more detailed investigation of the enzyme's activity showed it could used GA15, GA44, GA24 and GA19 as substrates, albeit with a much reduced efficiency. The enzyme was purified and shown to have Km and Vmax values of 0.07 μM and 13.8 nmol.min^-1.ml^-1 (GA12), 0.06 μM and 8.7 nmol.min^-1.ml^-1 (GA53), 0.37 μM and 11.4 nmol.min^-1.ml^-1 (GA15), 3.99 μM and 80 nmol.min^-1.ml^-1 (GA44), 0.82 μM and 87.7 nmol.min^-1.ml^-1 (GA24) and 8.64 μM and 69 nmol.min^-1.ml^-1 (GA19). Two more isoforms of this enzyme encoded by G-9058 and G-9059 have been said to have the same activity.
   enzyme: gibberellin 20-oxidase [Pisum sativum], encoded by GA20ox; evidence: PMID 9154988. Note: An isoform of Pisum sativum GA 20-oxidase was expressed in E. coli. The bacterial cell lysate containing the recombinant GA 20-oxidase could convert GA12 into GA15, GA24 and GA9, as well as GA53 into GA44, GA19 and GA20. Interestingly PsGA 20-oxidase was able to convert both GA12 and GA53 very efficiently in contrast to Arabidopsis and pumpkin GA 20-oxidases which preferentially convert GA12. The high activity of GA 20-oxidases with GA53 may be related to the fact that, contrary to Arabidopsis, pea produces mainly 13-hydroxylated GAs, indicating that early 13-hydroxylation is the predominant pathway (although this is not necessarily true in all tissue types). At the time of this review, this enzyme has not been further characterized.
   enzyme: gibberellin 20-oxidase [Cucurbita maxima], encoded by GA20ox; evidence: PMID 8078921, 7765793. Note: The gibberellin 20-oxidase encoded by the Cucurbita maxima GA20OX gene (isolated from a cDNA library of developing cotyledons) was expressed in E. coli. The bacterial cell lysate containing the recombinant GA 20-oxidase efficiently converts GA12 into GA15, GA24, and GA25, as well as GA53 into GA44, GA19 and GA17. The conversion of GA12 and GA53 led to a poor production of GA9 and GA20, respectively. This enzyme was purified to homogeneity and shown to require Fe2+, 2-oxoglutarate, and to have an absolute requirement for ascorbate, known to be involved in the reduction of FeOIII. Pumpkin GA 20-oxidase belongs to a class of plant dioxygenases.
4. gibberellin A19 + 2-oxoglutarate + dioxygen => H+ + gibberellin A20 + 2 CO2 + succinate (EC 1.14.11; RXN1F-169)
   enzyme: gibberellin 20-oxidase [Cucurbita maxima], encoded by GA20ox2; evidence: PMID 16126862. Note: The gibberellin 20-oxidase encoded by the Cucurbita maxima GA20OX2 gene (isolated from a cDNA library derived from root tips treated with the gibberellin biosynthesis inhibitor LAB150978) was expressed in E. coli The bacterial cell lysate containing the recombinant multifunctional GA 20-oxidase efficiently catalyzed the successive steps of conversion of GA12 to GA9 via GA24, as well as GA14 to GA4, and GA53 to GA20 via GA44.
   enzyme: gibberellin 20-oxidase [Arabidopsis thaliana], encoded by GA20ox1 (AT4G25420); evidence: PMID 7630935, 2236013. Note: The isoform GA20OX1 of Arabidopsis thaliana gibberellin 20-oxidase (GA 20-oxidase) was expressed in E. coli. The bacterial cell lysate containing the recombinant GA 20-oxidase could convert GA12 mostly into GA15 and GA9 although GA24, as well as trace amounts of GA25. Additionally, GA20X1 was able to use GA53 as substrate albeit with lesser efficiency. Nonetheless when GA53 was used as substrate, only GA44 was detected as a product of the reaction. This is in contrast to the activity of Pisum sativum gibberellin 20-oxidase, which could convert GA53 into several gibberellins of the early 13-hydroxylation branch of the gibberellin biosynthesis pathway. At the time of this review, this enzyme has not been further characterized.
   enzyme: gibberellin 20-oxidase [Arabidopsis thaliana], encoded by GA20ox3 (AT5G07200); evidence: PMID 7630935. Note: The isoform GA20OX3 of Arabidopsis thaliana gibberellin 20-oxidase (GA 20-oxidase) was expressed in E. coli. The bacterial cell lysate containing the recombinant GA 20-oxidase efficiently converts GA12 mostly into GA9 (95%) as well as small amounts of GA25 (5%). Unlike the two Arabidopsis GA 20-oxidase GA20OX1 and GA20OX2, no traces of GA15 GA24 were detected. Additionally, of the three Arabidopsis GA20X mentioned here, GA20OX3 was the only one that could convert GA53 relatively efficiently. The conversion of GA53 led to the production of GA44 as well as small amounts of GA19 and GA20. At the time of this review, this enzyme has not been further characterized.
   enzyme: gibberellin 20-oxidase [Oryza sativa], encoded by SD1; evidence: PMID 11961544. Note: The Oryza sativa SD1 gene encodes for a gibberellin (GA) 20-oxidase (OsGA20ox-2), which catalyzes the successive oxidation of GA53 to GA20 via GA44 and GA19. Rice sd1 seedlings deficient in OsGA20ox-2 were shown to be depleted of the GA20 intermediate while accumulating GA53.
   enzyme: gibberellin 20-oxidase [Triticum aestivum], encoded by GA20ox1D; evidence: PMID 16160850. Note: The Triticum aestivum (wheat) GA20ox1 gene encodes for a gibberellin (GA) 20-oxidase (TaGA20OX1). Cell lysates of E.coli expressing GA20ox1 could catalyze the 20-oxidation of primarily GA12 and GA53. However, more detailed investigation of the enzyme's activity showed it could used GA15, GA44, GA24 and GA19 as substrates, albeit with a much reduced efficiency. The enzyme was purified and shown to have Km and Vmax values of 0.07 μM and 13.8 nmol.min^-1.ml^-1 (GA12), 0.06 μM and 8.7 nmol.min^-1.ml^-1 (GA53), 0.37 μM and 11.4 nmol.min^-1.ml^-1 (GA15), 3.99 μM and 80 nmol.min^-1.ml^-1 (GA44), 0.82 μM and 87.7 nmol.min^-1.ml^-1 (GA24) and 8.64 μM and 69 nmol.min^-1.ml^-1 (GA19). Two more isoforms of this enzyme encoded by G-9058 and G-9059 have been said to have the same activity.
   enzyme: gibberellin 20-oxidase [Pisum sativum], encoded by GA20ox; evidence: PMID 9154988. Note: An isoform of Pisum sativum GA 20-oxidase was expressed in E. coli. The bacterial cell lysate containing the recombinant GA 20-oxidase could convert GA12 into GA15, GA24 and GA9, as well as GA53 into GA44, GA19 and GA20. Interestingly PsGA 20-oxidase was able to convert both GA12 and GA53 very efficiently in contrast to Arabidopsis and pumpkin GA 20-oxidases which preferentially convert GA12. The high activity of GA 20-oxidases with GA53 may be related to the fact that, contrary to Arabidopsis, pea produces mainly 13-hydroxylated GAs, indicating that early 13-hydroxylation is the predominant pathway (although this is not necessarily true in all tissue types). At the time of this review, this enzyme has not been further characterized.
5. gibberellin A20 + 2-oxoglutarate + dioxygen => gibberellin A1 + succinate + CO2 (EC 1.14.11.15; RXN1F-170)
   enzyme: gibberellin20 3-oxidase [Arabidopsis thaliana], encoded by GA3ox2 (AT1G80340); evidence: PMID 9836749. Note: The Arabidopsis thaliana GA4H gene was isolated through sequence similarity with another Arabidopsis gibberellin 3-oxidase (GA3ox1). The gene was heterologously expressed in E. coli. The recombinant protein was said by the authors to catalyze the conversion of both GA9 and GA20, although the data was not shown.
   enzyme: gibberellin 3-oxidase [Triticum aestivum], encoded by GA3ox2-1; evidence: PMID 16160850. Note: The Triticum aestivum (wheat) G3ox2 gene encodes for a gibberellin (GA) 3-oxidase (TaGA3ox2). Cell lysates of E.coli expressing GA3ox2 could catalyze the 3β-hydroxylation of a broad range of GAs including a) GAs with a C19 skeleton (GA9 and GA20), b) GAs with a C20 skeleton (GA15 and GA44), and c) 2,3-unsaturated GAs (GA5 and 2,3-didehydroGA9). TaGA3ox2 showed no activity in the presence of the C20 GAs GA12, GA53, GA24, GA19 and GA25. Interestingly, although TaGA3ox2 functions mainly as a 3β-hydroxylase, it was shown to also possess 2β-hydroxylase, 2,3-desaturase, 2,3-epoxidase and even 13-hydroxylase activities. Indeed, GA9, GA20, GA5, GA15 and 2,3-dehydroGA9 were converted to a variety of substrates (see enzymatic reactions below for detail). The enzyme was purified and shown to have Km and Vmax values of 1.00 μM and 20.3 nmol.min^-1.ml^-1 (GA9) and 2.02 μM and 16.6 nmol.min^-1.ml^-1 (GA20). Note: Two more isoforms of TaGA2ox2-1 have been described which all share the same catalytic activity. They are encoded by the following genes: G-9061 and G-9062.
   enzyme: gibberellin 3-oxidase [Spinacia oleracea], encoded by GA3ox1; evidence: PMID 12481092. Note: The Spinacia oleracea GA3ox1 gene was expressed in E.coli and shown to encode for a gibberellin (GA) 3-oxidase (SoGA3OX1). Cell lysates of E.coli expressing GA3ox1 could catalyze the 3β-hydroxylation of GA9 and GA20. Those two GAs were shown to be hydroxylated respectively into GA4 and GA1.
   enzyme: gibberellin 3-oxidase [Arabidopsis thaliana], encoded by GA3ox1 (AT1G15550); evidence: PMID 2236013, 9625708. Note: The GA4 gene was isolated from floral apices of the ga1-2 mutant of Arabidopsis thaliana L. Heynh. This gene was shown to encode a gibberellin 3β-hydroxylase (GA3OX). The recombinant GA 3β-oxidase was expressed in E. coli, the bacterial cell lysates of which was used to assess the conversion efficiency of the protein towards a number of radiolabeled gibberellins (GAs). Of the various GAs tested GA9 was the preferred substrate, which is consistent with the predominance of non-13-hydroxylated GAs in Arabidopsis. GA3OX was also shown to efficiently convert GA20 and to a lesser extent GA15, GA24 and GA44. Interestingly, the closed lactone form of GA15 was hydroxylated almost as efficiently as GA20 (see reaction gibberellin A15 (closed lactone form) + dioxygen + 2-oxoglutarate => gibberellin A37 (closed lactone form) + succinate + CO2), while the open lactone was a poor substrate. In general, C19-GAs are much better substrates for GA3OX than C19-GAs.
   enzyme: gibberellin 3-oxidase [Phaseolus coccineus], encoded by GA3ox1; evidence: PMID 15894806. Note: The Phaseolus coccineus GA3ox1 gene was expressed in E.coli and shown to encode for a gibberellin (GA) 3-oxidase (PcGA3OX1). Cell lysates of E.coli expressing GA3ox1 could catalyze the 3-oxidation of GA20 and GA9 to GA1 and GA4, respectively. GA29 and GA8 were not detected indicating that the recombinant protein does not possess any 2β-hydroxylase activity against GA20 to GA1. Study of the mRNA localization of this gene during embryo development showed it is specifically found in the suspensor during the early cotyledonary stage, and in the inner layer of the integument at the cotyledonary stage.
   enzyme: gibberellin 3-oxidase [Arabidopsis thaliana], encoded by AT1G80330; evidence: PMID 16181493. Note: The Arabidopsis thaliana GA3ox4 gene was expressed in E.coli and shown to encode for a gibberellin (GA) 3-oxidase (AtGA3OX4). Cell lysates of E.coli expressing GA3ox4 could catalyze the 3β-hydroxylation of GA20 to GA1. The enzyme was purified and shown to have a Km and Vmax values of 0.82 μM and 52,500 pkat.mg^-1 (GA20). Triton X-100 was shown to be inhibitory (that effect disappears upon dilution). The protein is amenable to concentration and can be frozen at -70 ºC without loss of activity.
   enzyme: GA20 3β-dioxygenase [Oryza sativa], encoded by GA3ox1; evidence: PMID 11438692, 18173378. Note: GA3ox1 is a multifunctional protein involved in gibberellin metabolism in rice. It can act as a gibberellin 3β-hydroxylase (for example, by catalyzing the conversion of gibberellin A5 to gibberellin A3)), as a 2,3-desaturase (by catalzying the transformation of gibberellin A20 to gibberellin A5), and as a gibberellin 2β-hydroxylase by catalyzing the conversion of gibberellin A1 to gibberellin A8 in vitro. It is a member of the 2-oxoglutarate-dependent dioxygenase family of proteins. GA3ox1 transcript levels are highest in unopened flowers.
6. gibberellin A19 + 2-oxoglutarate + dioxygen => H+ + gibberellin A17 + succinate + CO2 (EC 1.14.11; RXN1F-101)
   enzyme: gibberellin 20-oxidase [Cucurbita maxima], encoded by GA20ox; evidence: PMID 8078921, 7765793. Note: The gibberellin 20-oxidase encoded by the Cucurbita maxima GA20OX gene (isolated from a cDNA library of developing cotyledons) was expressed in E. coli. The bacterial cell lysate containing the recombinant GA 20-oxidase efficiently converts GA12 into GA15, GA24, and GA25, as well as GA53 into GA44, GA19 and GA17. The conversion of GA12 and GA53 led to a poor production of GA9 and GA20, respectively. This enzyme was purified to homogeneity and shown to require Fe2+, 2-oxoglutarate, and to have an absolute requirement for ascorbate, known to be involved in the reduction of FeOIII. Pumpkin GA 20-oxidase belongs to a class of plant dioxygenases.
   follows step 3
7. H+ + gibberellin44 (open lactone form) + 2-oxoglutarate + dioxygen => gibberellin A38 + succinate + CO2 + H2O (EC 1.14.20; RXN-6524)
   enzyme: GA38 3β-hydroxylase [Triticum aestivum], encoded by GA3ox2-1; evidence: PMID 16160850. Note: The Triticum aestivum (wheat) G3ox2 gene encodes for a gibberellin (GA) 3-oxidase (TaGA3ox2). Cell lysates of E.coli expressing GA3ox2 could catalyze the 3β-hydroxylation of a broad range of GAs including a) GAs with a C19 skeleton (GA9 and GA20), b) GAs with a C20 skeleton (GA15 and GA44), and c) 2,3-unsaturated GAs (GA5 and 2,3-didehydroGA9). TaGA3ox2 showed no activity in the presence of the C20 GAs GA12, GA53, GA24, GA19 and GA25. Interestingly, although TaGA3ox2 functions mainly as a 3β-hydroxylase, it was shown to also possess 2β-hydroxylase, 2,3-desaturase, 2,3-epoxidase and even 13-hydroxylase activities. Indeed, GA9, GA20, GA5, GA15 and 2,3-dehydroGA9 were converted to a variety of substrates (see enzymatic reactions below for detail). The enzyme was purified and shown to have Km and Vmax values of 1.00 μM and 20.3 nmol.min^-1.ml^-1 (GA9) and 2.02 μM and 16.6 nmol.min^-1.ml^-1 (GA20). Note: Two more isoforms of TaGA2ox2-1 have been described which all share the same catalytic activity. They are encoded by the following genes: G-9061 and G-9062.
   enzyme: gibberellin 3-oxidase [Arabidopsis thaliana], encoded by GA3ox1 (AT1G15550); evidence: PMID 2236013, 9625708. Note: The GA4 gene was isolated from floral apices of the ga1-2 mutant of Arabidopsis thaliana L. Heynh. This gene was shown to encode a gibberellin 3β-hydroxylase (GA3OX). The recombinant GA 3β-oxidase was expressed in E. coli, the bacterial cell lysates of which was used to assess the conversion efficiency of the protein towards a number of radiolabeled gibberellins (GAs). Of the various GAs tested GA9 was the preferred substrate, which is consistent with the predominance of non-13-hydroxylated GAs in Arabidopsis. GA3OX was also shown to efficiently convert GA20 and to a lesser extent GA15, GA24 and GA44. Interestingly, the closed lactone form of GA15 was hydroxylated almost as efficiently as GA20 (see reaction gibberellin A15 (closed lactone form) + dioxygen + 2-oxoglutarate => gibberellin A37 (closed lactone form) + succinate + CO2), while the open lactone was a poor substrate. In general, C19-GAs are much better substrates for GA3OX than C19-GAs.
   enzyme: GA38 3β-hydroxylase [Oryza sativa], encoded by GA3ox1; evidence: PMID 11438692, 18173378. Note: GA3ox1 is a multifunctional protein involved in gibberellin metabolism in rice. It can act as a gibberellin 3β-hydroxylase (for example, by catalyzing the conversion of gibberellin A5 to gibberellin A3)), as a 2,3-desaturase (by catalzying the transformation of gibberellin A20 to gibberellin A5), and as a gibberellin 2β-hydroxylase by catalyzing the conversion of gibberellin A1 to gibberellin A8 in vitro. It is a member of the 2-oxoglutarate-dependent dioxygenase family of proteins. GA3ox1 transcript levels are highest in unopened flowers.
   follows step 2

Genes (12): CYP714B1, CYP714B2, GA20ox2, GA20ox1, GA20ox3, SD1, GA20ox1D, GA20ox, GA3ox2, GA3ox2-1, GA3ox1, AT1G80330
